Pathway figure: Molecular Pathways: Emerging Roles of Mammalian Sirtuin SIRT7 in Cancer
Paper: Molecular Pathways: Emerging Roles of Mammalian Sirtuin SIRT7 in Cancer. Silvana Paredes, et al. Clin Cancer Res. ;20(7):1741-1746. PMC3980586, F1
Candidate Homo sapiens genes, from OCR of the figure and alias matching: SIRT7, ELK4, MYC, NME1, RPS7, RPS14, RPS18, MTOR, MT-TA
Candidate Mus musculus genes, from OCR of the figure and alias matching: Sirt7, Elk4, Myc, Nme1, Rps7, Rps14, Rps18, Mtor, mt-Ta

Caption: (A) Chromatin-dependent gene regulation: SIRT7 deacetylates H3K18 to promote formation of transcriptionally repressive chromatin at specific gene promoters. SIRT7 represses expression of an ELK4-dependent tumor suppressive gene network, leading to stabilization of the transformed phenotype of cancer cells. SIRT7 also represses Myc-dependent ribosomal protein genes, which alleviates ER stress and prevents fatty liver disease. In cancer cells, SIRT7 opposes Myc function in ER stress-induced apoptosis, allowing cancer cell survival and proliferation. SIRT7 might also impact on cancer cell phenotypes and tumorigenicity by regulating other functions of Myc in cancer cells. (B) Ribosome biogenesis and protein synthesis: SIRT7 is implicated in multiple pathways that ultimately promote ribosome biogenesis and increased protein translation. At rDNA, SIRT7 deacetylates the PAF53 subunit of RNA Polymerase I to activate rRNA transcription, the rate-limiting step in ribosome biogenesis. SIRT7 also interacts with TFIIIC2 and mTOR, factors that promote tRNA transcription and protein synthesis. SIRT7 also interacts with ribosomal protein subunits, and might directly regulate ribosome function through such interactions. High levels of ribosome biogenesis fuels cancer cell proliferation and survival. (C) p53-p21 signaling: SIRT7 is implicated in repressing the tumor suppressive p53-p21 pathway, with potential effects on cancer cell proliferation and survival. The molecular mechanisms are still unclear, but might involve effects on p53 acetylation or nucleolar dysfunction. Question marks indicate connections that are predicted but not yet demonstrated experimentally.
